Deacylation: reactions of human microbiome metabolites

Source: MiMeDB, the Microbial Metabolites Database

Reactions (main precursor => main product)
CL(10:0/16:0/16:0/20:0) => 2-MLCL(10:0/0:0/16:0/20:0); enzyme: Cardiolipin-specific deacylase 1, mitochondrial; found in 2 microbes, among them Saccharomyces cerevisiae, Schizosaccharomyces pombe; source RHEA
CL(10:0/16:0/16:0/20:1(11Z)) => 2-MLCL(10:0/0:0/16:0/20:1(11Z)); enzyme: Cardiolipin-specific deacylase 1, mitochondrial; found in 2 microbes, among them Saccharomyces cerevisiae, Schizosaccharomyces pombe; source RHEA
CL(10:0/16:0/16:0/20:1(13Z)) => 2-MLCL(10:0/0:0/16:0/20:1(13Z)); enzyme: Cardiolipin-specific deacylase 1, mitochondrial; found in 2 microbes, among them Saccharomyces cerevisiae, Schizosaccharomyces pombe; source RHEA
CL(10:0/16:0/16:0/22:0) => 2-MLCL(10:0/0:0/16:0/22:0); enzyme: Cardiolipin-specific deacylase 1, mitochondrial; found in 2 microbes, among them Saccharomyces cerevisiae, Schizosaccharomyces pombe; source RHEA
CL(10:0/16:0/16:0/22:1(11Z)) => 2-MLCL(10:0/0:0/16:0/22:1(11Z)); enzyme: Cardiolipin-specific deacylase 1, mitochondrial; found in 2 microbes, among them Saccharomyces cerevisiae, Schizosaccharomyces pombe; source RHEA
CL(10:0/16:0/16:0/22:1(9Z)) => 2-MLCL(10:0/0:0/16:0/22:1(9Z)); enzyme: Cardiolipin-specific deacylase 1, mitochondrial; found in 2 microbes, among them Saccharomyces cerevisiae, Schizosaccharomyces pombe; source RHEA
CL(10:0/16:0/16:0/24:0) => 2-MLCL(10:0/0:0/16:0/24:0); enzyme: Cardiolipin-specific deacylase 1, mitochondrial; found in 2 microbes, among them Saccharomyces cerevisiae, Schizosaccharomyces pombe; source RHEA
CL(10:0/16:0/16:0/24:1(11Z)) => 2-MLCL(10:0/0:0/16:0/24:1(11Z)); enzyme: Cardiolipin-specific deacylase 1, mitochondrial; found in 2 microbes, among them Saccharomyces cerevisiae, Schizosaccharomyces pombe; source RHEA
CL(10:0/16:0/16:0/24:1(9Z)) => 2-MLCL(10:0/0:0/16:0/24:1(9Z)); enzyme: Cardiolipin-specific deacylase 1, mitochondrial; found in 2 microbes, among them Saccharomyces cerevisiae, Schizosaccharomyces pombe; source RHEA
CL(10:0/16:0/16:0/26:0) => 2-MLCL(10:0/0:0/16:0/26:0); enzyme: Cardiolipin-specific deacylase 1, mitochondrial; found in 2 microbes, among them Saccharomyces cerevisiae, Schizosaccharomyces pombe; source RHEA
CL(10:0/16:0/18:0/26:0) => 2-MLCL(10:0/0:0/18:0/26:0); enzyme: Cardiolipin-specific deacylase 1, mitochondrial; found in 2 microbes, among them Saccharomyces cerevisiae, Schizosaccharomyces pombe; source RHEA
CL(10:0/16:0/18:0/26:1(11Z)) => 2-MLCL(10:0/0:0/18:0/26:1(11Z)); enzyme: Cardiolipin-specific deacylase 1, mitochondrial; found in 2 microbes, among them Saccharomyces cerevisiae, Schizosaccharomyces pombe; source RHEA
CL(10:0/16:0/18:0/28:0) => 2-MLCL(10:0/0:0/18:0/28:0); enzyme: Cardiolipin-specific deacylase 1, mitochondrial; found in 2 microbes, among them Saccharomyces cerevisiae, Schizosaccharomyces pombe; source RHEA
CL(10:0/16:0/18:0/28:1(11Z)) => 2-MLCL(10:0/0:0/18:0/28:1(11Z)); enzyme: Cardiolipin-specific deacylase 1, mitochondrial; found in 2 microbes, among them Saccharomyces cerevisiae, Schizosaccharomyces pombe; source RHEA
CL(10:0/16:0/18:1(11Z)/18:1(11Z)) => 2-MLCL(10:0/0:0/18:1(11Z)/18:1(11Z)); enzyme: Cardiolipin-specific deacylase 1, mitochondrial; found in 2 microbes, among them Saccharomyces cerevisiae, Schizosaccharomyces pombe; source RHEA
CL(10:0/16:0/18:1(11Z)/18:1(9Z)) => 2-MLCL(10:0/0:0/18:1(11Z)/18:1(9Z)); enzyme: Cardiolipin-specific deacylase 1, mitochondrial; found in 2 microbes, among them Saccharomyces cerevisiae, Schizosaccharomyces pombe; source RHEA
CL(10:0/16:0/18:1(11Z)/20:0) => 2-MLCL(10:0/0:0/18:1(11Z)/20:0); enzyme: Cardiolipin-specific deacylase 1, mitochondrial; found in 2 microbes, among them Saccharomyces cerevisiae, Schizosaccharomyces pombe; source RHEA
CL(10:0/16:0/18:1(11Z)/20:1(11Z)) => 2-MLCL(10:0/0:0/18:1(11Z)/20:1(11Z)); enzyme: Cardiolipin-specific deacylase 1, mitochondrial; found in 2 microbes, among them Saccharomyces cerevisiae, Schizosaccharomyces pombe; source RHEA
CL(10:0/16:0/18:1(11Z)/20:1(13Z)) => 2-MLCL(10:0/0:0/18:1(11Z)/20:1(13Z)); enzyme: Cardiolipin-specific deacylase 1, mitochondrial; found in 2 microbes, among them Saccharomyces cerevisiae, Schizosaccharomyces pombe; source RHEA
CL(10:0/16:0/18:1(11Z)/22:0) => 2-MLCL(10:0/0:0/18:1(11Z)/22:0); enzyme: Cardiolipin-specific deacylase 1, mitochondrial; found in 2 microbes, among them Saccharomyces cerevisiae, Schizosaccharomyces pombe; source RHEA
CL(10:0/16:0/18:1(11Z)/22:1(11Z)) => 2-MLCL(10:0/0:0/18:1(11Z)/22:1(11Z)); enzyme: Cardiolipin-specific deacylase 1, mitochondrial; found in 2 microbes, among them Saccharomyces cerevisiae, Schizosaccharomyces pombe; source RHEA
CL(10:0/16:0/18:1(11Z)/22:1(9Z)) => 2-MLCL(10:0/0:0/18:1(11Z)/22:1(9Z)); enzyme: Cardiolipin-specific deacylase 1, mitochondrial; found in 2 microbes, among them Saccharomyces cerevisiae, Schizosaccharomyces pombe; source RHEA
CL(10:0/16:0/18:1(11Z)/24:0) => 2-MLCL(10:0/0:0/18:1(11Z)/24:0); enzyme: Cardiolipin-specific deacylase 1, mitochondrial; found in 2 microbes, among them Saccharomyces cerevisiae, Schizosaccharomyces pombe; source RHEA
CL(10:0/16:0/18:1(11Z)/24:1(11Z)) => 2-MLCL(10:0/0:0/18:1(11Z)/24:1(11Z)); enzyme: Cardiolipin-specific deacylase 1, mitochondrial; found in 2 microbes, among them Saccharomyces cerevisiae, Schizosaccharomyces pombe; source RHEA
CL(10:0/16:0/18:1(11Z)/24:1(9Z)) => 2-MLCL(10:0/0:0/18:1(11Z)/24:1(9Z)); enzyme: Cardiolipin-specific deacylase 1, mitochondrial; found in 2 microbes, among them Saccharomyces cerevisiae, Schizosaccharomyces pombe; source RHEA
CL(10:0/16:0/18:1(11Z)/26:0) => 2-MLCL(10:0/0:0/18:1(11Z)/26:0); enzyme: Cardiolipin-specific deacylase 1, mitochondrial; found in 2 microbes, among them Saccharomyces cerevisiae, Schizosaccharomyces pombe; source RHEA
CL(10:0/16:0/18:1(11Z)/26:1(11Z)) => 2-MLCL(10:0/0:0/18:1(11Z)/26:1(11Z)); enzyme: Cardiolipin-specific deacylase 1, mitochondrial; found in 2 microbes, among them Saccharomyces cerevisiae, Schizosaccharomyces pombe; source RHEA
CL(10:0/16:0/18:1(11Z)/28:0) => 2-MLCL(10:0/0:0/18:1(11Z)/28:0); enzyme: Cardiolipin-specific deacylase 1, mitochondrial; found in 2 microbes, among them Saccharomyces cerevisiae, Schizosaccharomyces pombe; source RHEA
CL(10:0/16:0/18:1(11Z)/28:1(11Z)) => 2-MLCL(10:0/0:0/18:1(11Z)/28:1(11Z)); enzyme: Cardiolipin-specific deacylase 1, mitochondrial; found in 2 microbes, among them Saccharomyces cerevisiae, Schizosaccharomyces pombe; source RHEA
CL(10:0/16:0/18:1(9Z)/18:1(11Z)) => 2-MLCL(10:0/0:0/18:1(9Z)/18:1(11Z)); enzyme: Cardiolipin-specific deacylase 1, mitochondrial; found in 2 microbes, among them Saccharomyces cerevisiae, Schizosaccharomyces pombe; source RHEA
CL(10:0/16:0/18:1(9Z)/18:1(9Z)) => 2-MLCL(10:0/0:0/18:1(9Z)/18:1(9Z)); enzyme: Cardiolipin-specific deacylase 1, mitochondrial; found in 2 microbes, among them Saccharomyces cerevisiae, Schizosaccharomyces pombe; source RHEA
CL(10:0/16:0/18:1(9Z)/20:0) => 2-MLCL(10:0/0:0/18:1(9Z)/20:0); enzyme: Cardiolipin-specific deacylase 1, mitochondrial; found in 2 microbes, among them Saccharomyces cerevisiae, Schizosaccharomyces pombe; source RHEA
CL(10:0/16:0/18:1(9Z)/20:1(11Z)) => 2-MLCL(10:0/0:0/18:1(9Z)/20:1(11Z)); enzyme: Cardiolipin-specific deacylase 1, mitochondrial; found in 2 microbes, among them Saccharomyces cerevisiae, Schizosaccharomyces pombe; source RHEA
CL(10:0/16:0/18:1(9Z)/20:1(13Z)) => 2-MLCL(10:0/0:0/18:1(9Z)/20:1(13Z)); enzyme: Cardiolipin-specific deacylase 1, mitochondrial; found in 2 microbes, among them Saccharomyces cerevisiae, Schizosaccharomyces pombe; source RHEA
CL(10:0/16:0/18:1(9Z)/22:0) => 2-MLCL(10:0/0:0/18:1(9Z)/22:0); enzyme: Cardiolipin-specific deacylase 1, mitochondrial; found in 2 microbes, among them Saccharomyces cerevisiae, Schizosaccharomyces pombe; source RHEA
CL(10:0/16:0/18:1(9Z)/22:1(11Z)) => 2-MLCL(10:0/0:0/18:1(9Z)/22:1(11Z)); enzyme: Cardiolipin-specific deacylase 1, mitochondrial; found in 2 microbes, among them Saccharomyces cerevisiae, Schizosaccharomyces pombe; source RHEA
CL(10:0/16:0/18:1(9Z)/22:1(9Z)) => 2-MLCL(10:0/0:0/18:1(9Z)/22:1(9Z)); enzyme: Cardiolipin-specific deacylase 1, mitochondrial; found in 2 microbes, among them Saccharomyces cerevisiae, Schizosaccharomyces pombe; source RHEA
CL(10:0/16:0/18:1(9Z)/24:0) => 2-MLCL(10:0/0:0/18:1(9Z)/24:0); enzyme: Cardiolipin-specific deacylase 1, mitochondrial; found in 2 microbes, among them Saccharomyces cerevisiae, Schizosaccharomyces pombe; source RHEA
CL(10:0/16:0/18:1(9Z)/24:1(11Z)) => 2-MLCL(10:0/0:0/18:1(9Z)/24:1(11Z)); enzyme: Cardiolipin-specific deacylase 1, mitochondrial; found in 2 microbes, among them Saccharomyces cerevisiae, Schizosaccharomyces pombe; source RHEA
CL(10:0/16:0/18:1(9Z)/24:1(9Z)) => 2-MLCL(10:0/0:0/18:1(9Z)/24:1(9Z)); enzyme: Cardiolipin-specific deacylase 1, mitochondrial; found in 2 microbes, among them Saccharomyces cerevisiae, Schizosaccharomyces pombe; source RHEA
CL(10:0/16:0/18:1(9Z)/26:0) => 2-MLCL(10:0/0:0/18:1(9Z)/26:0); enzyme: Cardiolipin-specific deacylase 1, mitochondrial; found in 2 microbes, among them Saccharomyces cerevisiae, Schizosaccharomyces pombe; source RHEA
CL(10:0/16:0/18:1(9Z)/26:1(11Z)) => 2-MLCL(10:0/0:0/18:1(9Z)/26:1(11Z)); enzyme: Cardiolipin-specific deacylase 1, mitochondrial; found in 2 microbes, among them Saccharomyces cerevisiae, Schizosaccharomyces pombe; source RHEA
CL(10:0/16:0/18:1(9Z)/28:0) => 2-MLCL(10:0/0:0/18:1(9Z)/28:0); enzyme: Cardiolipin-specific deacylase 1, mitochondrial; found in 2 microbes, among them Saccharomyces cerevisiae, Schizosaccharomyces pombe; source RHEA
CL(10:0/16:0/18:1(9Z)/28:1(11Z)) => 2-MLCL(10:0/0:0/18:1(9Z)/28:1(11Z)); enzyme: Cardiolipin-specific deacylase 1, mitochondrial; found in 2 microbes, among them Saccharomyces cerevisiae, Schizosaccharomyces pombe; source RHEA
CL(10:0/16:0/20:0/20:0) => 2-MLCL(10:0/0:0/20:0/20:0); enzyme: Cardiolipin-specific deacylase 1, mitochondrial; found in 2 microbes, among them Saccharomyces cerevisiae, Schizosaccharomyces pombe; source RHEA
CL(10:0/16:0/20:0/20:1(11Z)) => 2-MLCL(10:0/0:0/20:0/20:1(11Z)); enzyme: Cardiolipin-specific deacylase 1, mitochondrial; found in 2 microbes, among them Saccharomyces cerevisiae, Schizosaccharomyces pombe; source RHEA
CL(10:0/16:0/20:0/20:1(13Z)) => 2-MLCL(10:0/0:0/20:0/20:1(13Z)); enzyme: Cardiolipin-specific deacylase 1, mitochondrial; found in 2 microbes, among them Saccharomyces cerevisiae, Schizosaccharomyces pombe; source RHEA
CL(10:0/16:0/20:0/22:0) => 2-MLCL(10:0/0:0/20:0/22:0); enzyme: Cardiolipin-specific deacylase 1, mitochondrial; found in 2 microbes, among them Saccharomyces cerevisiae, Schizosaccharomyces pombe; source RHEA
CL(10:0/16:0/20:0/22:1(11Z)) => 2-MLCL(10:0/0:0/20:0/22:1(11Z)); enzyme: Cardiolipin-specific deacylase 1, mitochondrial; found in 2 microbes, among them Saccharomyces cerevisiae, Schizosaccharomyces pombe; source RHEA
CL(10:0/16:0/20:0/22:1(9Z)) => 2-MLCL(10:0/0:0/20:0/22:1(9Z)); enzyme: Cardiolipin-specific deacylase 1, mitochondrial; found in 2 microbes, among them Saccharomyces cerevisiae, Schizosaccharomyces pombe; source RHEA
CL(10:0/16:0/20:0/24:0) => 2-MLCL(10:0/0:0/20:0/24:0); enzyme: Cardiolipin-specific deacylase 1, mitochondrial; found in 2 microbes, among them Saccharomyces cerevisiae, Schizosaccharomyces pombe; source RHEA
CL(10:0/16:0/20:0/24:1(11Z)) => 2-MLCL(10:0/0:0/20:0/24:1(11Z)); enzyme: Cardiolipin-specific deacylase 1, mitochondrial; found in 2 microbes, among them Saccharomyces cerevisiae, Schizosaccharomyces pombe; source RHEA
CL(10:0/16:0/20:0/24:1(9Z)) => 2-MLCL(10:0/0:0/20:0/24:1(9Z)); enzyme: Cardiolipin-specific deacylase 1, mitochondrial; found in 2 microbes, among them Saccharomyces cerevisiae, Schizosaccharomyces pombe; source RHEA
CL(10:0/16:0/20:0/26:0) => 2-MLCL(10:0/0:0/20:0/26:0); enzyme: Cardiolipin-specific deacylase 1, mitochondrial; found in 2 microbes, among them Saccharomyces cerevisiae, Schizosaccharomyces pombe; source RHEA
CL(10:0/16:0/20:0/26:1(11Z)) => 2-MLCL(10:0/0:0/20:0/26:1(11Z)); enzyme: Cardiolipin-specific deacylase 1, mitochondrial; found in 2 microbes, among them Saccharomyces cerevisiae, Schizosaccharomyces pombe; source RHEA
CL(10:0/16:0/20:1(11Z)/20:1(11Z)) => 2-MLCL(10:0/0:0/20:1(11Z)/20:1(11Z)); enzyme: Cardiolipin-specific deacylase 1, mitochondrial; found in 2 microbes, among them Saccharomyces cerevisiae, Schizosaccharomyces pombe; source RHEA
CL(10:0/16:0/20:1(11Z)/20:1(13Z)) => 2-MLCL(10:0/0:0/20:1(11Z)/20:1(13Z)); enzyme: Cardiolipin-specific deacylase 1, mitochondrial; found in 2 microbes, among them Saccharomyces cerevisiae, Schizosaccharomyces pombe; source RHEA
CL(10:0/16:0/20:1(11Z)/22:0) => 2-MLCL(10:0/0:0/20:1(11Z)/22:0); enzyme: Cardiolipin-specific deacylase 1, mitochondrial; found in 2 microbes, among them Saccharomyces cerevisiae, Schizosaccharomyces pombe; source RHEA
CL(10:0/16:0/20:1(11Z)/22:1(11Z)) => 2-MLCL(10:0/0:0/20:1(11Z)/22:1(11Z)); enzyme: Cardiolipin-specific deacylase 1, mitochondrial; found in 2 microbes, among them Saccharomyces cerevisiae, Schizosaccharomyces pombe; source RHEA
CL(10:0/16:0/20:1(11Z)/22:1(9Z)) => 2-MLCL(10:0/0:0/20:1(11Z)/22:1(9Z)); enzyme: Cardiolipin-specific deacylase 1, mitochondrial; found in 2 microbes, among them Saccharomyces cerevisiae, Schizosaccharomyces pombe; source RHEA
CL(10:0/16:0/20:1(13Z)/20:1(11Z)) => 2-MLCL(10:0/0:0/20:1(13Z)/20:1(11Z)); enzyme: Cardiolipin-specific deacylase 1, mitochondrial; found in 2 microbes, among them Saccharomyces cerevisiae, Schizosaccharomyces pombe; source RHEA
CL(10:0/16:0/20:1(13Z)/20:1(13Z)) => 2-MLCL(10:0/0:0/20:1(13Z)/20:1(13Z)); enzyme: Cardiolipin-specific deacylase 1, mitochondrial; found in 2 microbes, among them Saccharomyces cerevisiae, Schizosaccharomyces pombe; source RHEA
CL(10:0/16:0/20:1(13Z)/22:0) => 2-MLCL(10:0/0:0/20:1(13Z)/22:0); enzyme: Cardiolipin-specific deacylase 1, mitochondrial; found in 2 microbes, among them Saccharomyces cerevisiae, Schizosaccharomyces pombe; source RHEA
CL(10:0/16:0/20:1(13Z)/22:1(11Z)) => 2-MLCL(10:0/0:0/20:1(13Z)/22:1(11Z)); enzyme: Cardiolipin-specific deacylase 1, mitochondrial; found in 2 microbes, among them Saccharomyces cerevisiae, Schizosaccharomyces pombe; source RHEA
CL(10:0/16:0/20:1(13Z)/22:1(9Z)) => 2-MLCL(10:0/0:0/20:1(13Z)/22:1(9Z)); enzyme: Cardiolipin-specific deacylase 1, mitochondrial; found in 2 microbes, among them Saccharomyces cerevisiae, Schizosaccharomyces pombe; source RHEA
CL(10:0/16:0/20:1(13Z)/24:0) => 2-MLCL(10:0/0:0/20:1(13Z)/24:0); enzyme: Cardiolipin-specific deacylase 1, mitochondrial; found in 2 microbes, among them Saccharomyces cerevisiae, Schizosaccharomyces pombe; source RHEA
CL(10:0/16:0/20:1(13Z)/24:1(11Z)) => 2-MLCL(10:0/0:0/20:1(13Z)/24:1(11Z)); enzyme: Cardiolipin-specific deacylase 1, mitochondrial; found in 2 microbes, among them Saccharomyces cerevisiae, Schizosaccharomyces pombe; source RHEA
CL(10:0/16:0/20:1(13Z)/24:1(9Z)) => 2-MLCL(10:0/0:0/20:1(13Z)/24:1(9Z)); enzyme: Cardiolipin-specific deacylase 1, mitochondrial; found in 2 microbes, among them Saccharomyces cerevisiae, Schizosaccharomyces pombe; source RHEA
CL(10:0/16:0/20:1(13Z)/26:0) => 2-MLCL(10:0/0:0/20:1(13Z)/26:0); enzyme: Cardiolipin-specific deacylase 1, mitochondrial; found in 2 microbes, among them Saccharomyces cerevisiae, Schizosaccharomyces pombe; source RHEA
CL(10:0/16:0/20:1(13Z)/26:1(11Z)) => 2-MLCL(10:0/0:0/20:1(13Z)/26:1(11Z)); enzyme: Cardiolipin-specific deacylase 1, mitochondrial; found in 2 microbes, among them Saccharomyces cerevisiae, Schizosaccharomyces pombe; source RHEA
CL(10:0/16:0/22:0/22:0) => 2-MLCL(22:0/22:0/10:0/0:0); enzyme: Cardiolipin-specific deacylase 1, mitochondrial; found in 2 microbes, among them Saccharomyces cerevisiae, Schizosaccharomyces pombe; source RHEA
CL(10:0/16:0/22:0/22:1(11Z)) => 2-MLCL(10:0/0:0/22:0/22:1(11Z)); enzyme: Cardiolipin-specific deacylase 1, mitochondrial; found in 2 microbes, among them Saccharomyces cerevisiae, Schizosaccharomyces pombe; source RHEA
CL(10:0/16:0/22:0/22:1(9Z)) => 2-MLCL(10:0/0:0/22:0/22:1(9Z)); enzyme: Cardiolipin-specific deacylase 1, mitochondrial; found in 2 microbes, among them Saccharomyces cerevisiae, Schizosaccharomyces pombe; source RHEA
CL(10:0/16:0/22:0/24:0) => 2-MLCL(10:0/0:0/22:0/24:0); enzyme: Cardiolipin-specific deacylase 1, mitochondrial; found in 2 microbes, among them Saccharomyces cerevisiae, Schizosaccharomyces pombe; source RHEA
CL(10:0/16:0/22:0/24:1(11Z)) => 2-MLCL(10:0/0:0/22:0/24:1(11Z)); enzyme: Cardiolipin-specific deacylase 1, mitochondrial; found in 2 microbes, among them Saccharomyces cerevisiae, Schizosaccharomyces pombe; source RHEA
CL(10:0/16:0/22:0/24:1(9Z)) => 2-MLCL(10:0/0:0/22:0/24:1(9Z)); enzyme: Cardiolipin-specific deacylase 1, mitochondrial; found in 2 microbes, among them Saccharomyces cerevisiae, Schizosaccharomyces pombe; source RHEA
CL(10:0/16:0/22:1(11Z)/22:1(11Z)) => 2-MLCL(22:1(11Z)/22:1(11Z)/10:0/0:0); enzyme: Cardiolipin-specific deacylase 1, mitochondrial; found in 2 microbes, among them Saccharomyces cerevisiae, Schizosaccharomyces pombe; source RHEA
CL(10:0/16:0/22:1(11Z)/22:1(9Z)) => 2-MLCL(22:1(11Z)/22:1(9Z)/10:0/0:0); enzyme: Cardiolipin-specific deacylase 1, mitochondrial; found in 2 microbes, among them Saccharomyces cerevisiae, Schizosaccharomyces pombe; source RHEA
CL(10:0/16:0/22:1(11Z)/24:0) => 2-MLCL(10:0/0:0/22:1(11Z)/24:0); enzyme: Cardiolipin-specific deacylase 1, mitochondrial; found in 2 microbes, among them Saccharomyces cerevisiae, Schizosaccharomyces pombe; source RHEA
CL(10:0/16:0/22:1(11Z)/24:1(11Z)) => 2-MLCL(10:0/0:0/22:1(11Z)/24:1(11Z)); enzyme: Cardiolipin-specific deacylase 1, mitochondrial; found in 2 microbes, among them Saccharomyces cerevisiae, Schizosaccharomyces pombe; source RHEA